1,2-propanediol degradation in Salmonella arizonae (strain ATCC BAA-731 / CDC346-86 / RSK2980)

Class: Polyol metabolism

Member: Phosphate propanoyltransferase, gene pduL (SARI_00840), UniProt A9MLP6, EC 2.3.1.222
  propanoyl-CoA + phosphate = propanoyl phosphate + CoA [RHEA:28046]
  Cofactors: Zn(2+)
  Location: Bacterial microcompartment
